A lipid-related gene of Arabidopsis thaliana (LIPID MAPS Proteome Database).

EC Number: 1.13.11.12
Summary: Lipoxygenase
Catalytic Activity: Alpha-linolenate + O(2) = (9Z,11E,13S,15Z)-13- hydroperoxyoctadeca-9,11,15-trienoate.
Catalytic Activity: Linoleate + O(2) = (9Z,11E,13S)-13- hydroperoxyoctadeca-9,11-dienoate.
Cofactor: Name=Fe cation; Xref=ChEBI:CHEBI:24875; Evidence={ECO:0000255 PROSITE-ProRule:PRU00726}; Note=Binds 1 Fe cation per subunit. {ECO:0000255 PROSITE- ProRule:PRU00726};
Function: 13S-lipoxygenase that can use linolenic acid as substrates. Plant lipoxygenases may be involved in a number of diverse aspects of plant physiology including growth and development, pest resistance, and senescence or responses to wounding. Catalyzes the hydroperoxidation of lipids containing a cis,cis-1,4-pentadiene structure (By similarity). {ECO:0000250}.
Induction: Induced by methyl jasmonate (MeJA), bacterial pathogens (e.g. Pseudomonas syringae pv. tomato), high light and wounding. {ECO:0000269 PubMed:17786451, ECO:0000269 PubMed:18156220, ECO:0000269 PubMed:18216250}.
Pathway: Lipid metabolism; oxylipin biosynthesis. {ECO:0000255 PROSITE-ProRule:PRU00726}.
Similarity: Belongs to the lipoxygenase family. {ECO:0000305}.
Similarity: Contains 1 lipoxygenase domain. {ECO:0000255 PROSITE- ProRule:PRU00726}.
Similarity: Contains 1 PLAT domain. {ECO:0000255 PROSITE- ProRule:PRU00152}.
Subcellular Location: Plastid, chloroplast {ECO:0000305}.
Tissue Specificity: Expressed in roots and leaves. {ECO:0000269 PubMed:17369372}.
KEGG pathways: alpha-Linolenic acid metabolism; Linoleic acid metabolism
Reactome pathways: Synthesis of Lipoxins (LX)
GO function: iron ion binding (IEA); linoleate 13S-lipoxygenase activity (IDA)
GO process: anther dehiscence (IGI); anther development (IGI); lipid oxidation (IDA); oxylipin biosynthetic process (IEA); pollen development (IGI); response to fungus (IEP); response to high light intensity (IEP); response to jasmonic acid (IEP); response to wounding (IEP); stamen filament development (IGI)
GO component: chloroplast (IEA)
Domains: Lipase/lipooxygenase, PLAT/LH2; Lipoxygenase; Lipoxygenase, C-terminal; Lipoxygenase, conserved site; Lipoxygenase, domain 3; Lipoxygenase, iron binding site; Lipoxygenase, plant; PLAT/LH2 domain

Name of this entry: LOX3, lipoxygenase 3 (Arabidopsis thaliana).